Pathway figure: Proposed model for the role of ER stress in coxsackievirus infection of pancreatic B cells
Paper: Coxsackievirus B Tailors the Unfolded Protein Response to Favour Viral Amplification in Pancreatic β Cells. Maikel L. Colli, et al. J Innate Immun. 2019 Jun;11(4):375-390. PMC6738210, F8

Caption: Proposed model for the role of ER stress in coxsackievirus infection of pancreatic β cells. During viral infection of β cells the IRE1α signaling pathway is activated, resulting in the generation of the active form of XBP1 (XBP1s) and phosphorylation of the 2 main JNK isoforms, JNK1 and JNK2. Activation of JNK1 contributes to viral replication and cell apoptosis, while JNK2 has anti-apoptotic effects that partly counteract the JNK1 pro-apoptotic effects. Activation of the PERK-eIF2α pathway is transitory, probably to delay β cell apoptosis and thus enable sufficient time for viral amplification.
